L-methionine biosynthesis via salvage pathway in Klebsiella pneumoniae

Class: Amino-acid biosynthesis

Sub-pathway: S-methyl-5-thio-alpha-D-ribose 1-phosphate from S-methyl-5'-thioadenosine (hydrolase route)
Step 1 of 2: 5'-methylthioadenosine/S-adenosylhomocysteine nucleosidase, gene mtnN, UniProt Q9R4A1, EC 3.2.2.9
  S-adenosyl-L-homocysteine + H2O = S-(5-deoxy-D-ribos-5-yl)-L-homocysteine + adenine [RHEA:17805] PMID:8694776
  S-methyl-5'-thioadenosine + H2O = 5-(methylsulfanyl)-D-ribose + adenine [RHEA:13617] PMID:8694776
  5'-deoxyadenosine + H2O => 5-deoxy-D-ribose + adenine [RHEA:29859]
  Evidence for the pathway: by similarity
Step 2 of 2: Methylthioribose kinase, gene mtnK, UniProt Q9F0P1, EC 2.7.1.100
  5-(methylsulfanyl)-D-ribose + ATP = 5-(methylsulfanyl)-alpha-D-ribose 1-phosphate + ADP + H(+) [RHEA:22312]
  Function: Catalyzes the phosphorylation of methylthioribose into methylthioribose-1-phosphate.

Sub-pathway: L-methionine from S-methyl-5-thio-alpha-D-ribose 1-phosphate
Step 6 of 6: Tyrosine aminotransferase, gene tyrB, UniProt O85746, EC 2.6.1.5, 2.6.1.57, 2.6.1.1
  L-tyrosine + 2-oxoglutarate = 3-(4-hydroxyphenyl)pyruvate + L-glutamate [RHEA:15093]
  L-tyrosine + 2-oxoglutarate = 3-(4-hydroxyphenyl)pyruvate + L-glutamate [RHEA:15093]
  4-methylsulfanyl-2-oxobutanoate + L-tyrosine = 3-(4-hydroxyphenyl)pyruvate + L-methionine [RHEA:47084]
  an aromatic L-alpha-amino acid + 2-oxoglutarate = an aromatic oxo-acid + L-glutamate [RHEA:17533]
  L-aspartate + 2-oxoglutarate = oxaloacetate + L-glutamate [RHEA:21824]
  Cofactors: pyridoxal 5'-phosphate
  Regulation: Inhibited by malate and nitrotyrosine by approximately 20% at the higher concentration. At 100 uM, canaline and carboxymethoxylamine inhibit aminotransferase activity by 35 and 70%, respectively. Addition of 1.0 mM carboxymethoxylamine lead to a complete inhibition of the aminotransferase activity.
